# DHRS3, dehydrogenase/reductase (SDR family) member 3 (Macaca mulatta)

Lipid-related gene in the LIPID MAPS Proteome Database (LMP014016). Gene ID 715548. UniProt F6U5I2.

Alternate names: short-chain dehydrogenase/reductase 3;
Map Location: chromosome:1
Similarity: Belongs to the short-chain dehydrogenases/reductases (SDR) family.
KEGG pathways: Metabolic pathways; Retinol metabolism
GO function: retinol dehydrogenase activity (IEA)
GO process: bone morphogenesis (IEA); cardiac septum morphogenesis (IEA); negative regulation of retinoic acid receptor signaling pathway (IEA); outflow tract morphogenesis (IEA); palate development (IEA); regulation of ossification (IEA); retinoid metabolic process (IEA)
Domains: Glucose/ribitol dehydrogenase; NAD(P)-binding domain; Short-chain dehydrogenase/reductase SDR